B cell receptor signaling pathway
Signed signalling graph, receptors to effectors. Organism: Homo sapiens.
Genes (67): AKT1, AKT2, AKT3, BCL10, BLNK, BTK, CARD11, CD19, CD22, CD72, CD79A, CD79B, CHUK, DAPP1, FOS, GRB2, GSK3B, HRAS, IKBKB, IKBKG, JUN, KRAS, LILRB3, LOC102723407, LYN, MALT1, MAP2K1, MAP2K2, MAPK1, MAPK3, NFATC1, NFATC2, NFATC3, NFKB1, NFKBIA, NFKBIB, NFKBIE, NRAS, PIK3AP1, PIK3CA, PIK3CB, PIK3CD, PIK3CG, PIK3R1, PIK3R2, PIK3R3, PIK3R5, PLCG2, PPP3CA, PPP3CB, PPP3CC, PPP3R1, PPP3R2, PRKCB, PTPN6, RAC1, RAC2, RAC3, RAF1, RASGRP3, RELA, SOS1, SOS2, SYK, VAV1, VAV2, VAV3

PTPN6 CD72 inhibits (-) BLNK BTK; SYK
PTPN6 CD22 inhibits (-) BLNK BTK; SYK
PTPN6 LILRB3 inhibits (-) BLNK BTK; SYK
102723407 activates (+) LYN
LYN activates (+) CD19; BLNK BTK; CD79B; CD79A; SYK; DAPP1
DAPP1 activates (+) RAC1
SYK activates (+) PIK3R5 PIK3AP1; VAV3 BLNK; PLCG2; BLNK BTK; BLNK GRB2
BLNK GRB2 activates (+) B-cell activation
BLNK BTK activates (+) PLCG2
PLCG2 activates (+) PRKCB; RASGRP3; 1D-myo-inositol 1,4,5-trisphosphate
1D-myo-inositol 1,4,5-trisphosphate activates (+) calcium atom
calcium atom activates (+) PPP3CA
PPP3CA (any of PPP3CA, PPP3CB, PPP3CC, PPP3R1, PPP3R2) activates (+) NFATC1
NFATC1 (any of NFATC1, NFATC2, NFATC3) activates (+) Transcription regulation
PRKCB activates (+) MALT1 BCL10 CARD11
MALT1 BCL10 CARD11 activates (+) IKBKB IKBKG CHUK
VAV3 BLNK (any of VAV3, VAV1, VAV2, BLNK) activates (+) RAC1
RAC1 (any of RAC1, RAC2, RAC3) activates (+) Transcription regulation
CD19 activates (+) VAV3; PIK3R5 PIK3AP1
PIK3R5 PIK3AP1 (any of PIK3R5, PIK3CA, PIK3CB, PIK3CD, PIK3CG, PIK3R1, PIK3R2, PIK3R3, PIK3AP1) activates (+) AKT3
AKT3 (any of AKT3, AKT1, AKT2) activates (+) IKBKB IKBKG CHUK
AKT3 (any of AKT3, AKT1, AKT2) inhibits (-) GSK3B
GSK3B activates (+) Glycogen metabolism
IKBKB IKBKG CHUK activates (+) IKBKB
IKBKB activates (+) NFKBIA
NFKBIA (any of NFKBIA, NFKBIB, NFKBIE) activates (+) NFKB1
NFKB1 (any of NFKB1, RELA) activates (+) Transcription regulation
VAV3 (any of VAV3, VAV1, VAV2) activates (+) Angiogenesis
SOS1 GRB2 (any of SOS1, SOS2, GRB2) activates (+) RASGRP3
RASGRP3 activates (+) HRAS
HRAS (any of HRAS, KRAS, NRAS) activates (+) FOS; RAF1
RAF1 activates (+) MAP2K1
MAP2K1 (any of MAP2K1, MAP2K2) activates (+) MAPK1
MAPK1 (any of MAPK1, MAPK3) activates (+) FOS
FOS (any of FOS, JUN) activates (+) Transcription regulation